Organism: Escherichia coli K-12 MG1655
General function: integral component of plasma membrane

Gene Ontology:
Function: integral component of plasma membrane

Protein: UPF0761 membrane protein YihY (yihY, b3886, UniProt P0A8K8)